CDKN1B: pathway-derived functional interactions
Reactome functional interaction network. Organism: Homo sapiens.

CDKN1B acts on [catalysis, same complex, shared input] RPS27A, UBA52, UBB, UBC.
CDKN1B acts on [catalysis] E2F4, E2F5, RBL1, RBL2.
CDKN1B acts on and is inhibited (-) by [activation, inhibition, same complex, shared input] CCND1, CDK6.
CDKN1B inhibits (-) [inhibition] ANAPC1, ANAPC10, ANAPC11, ANAPC15, ANAPC16, ANAPC2, ANAPC4, ANAPC5, ANAPC7, CDC16, CDC23, CDC26, CDC27, E2F2, E2F3, FOXO1, FZR1, PTGES3, RAC1, RHOB, RHOC, TERT, UBE2C, UBE2D1, UBE2E1, UBE2S.
CDKN1B inhibits (-) and is acted on by [activation, inhibition] AKAP13, ARHGEF1, RHOA.
CDKN1B inhibits (-) and is acted on by [expression control, inhibition] E2F1.
CDKN1B is acted on by [activation, catalysis, inhibition, same complex, same reaction, shared input] CDK2.
CDKN1B is acted on by [activation, catalysis] AKT1.
CDKN1B is acted on by [activation] ITGAV, ITGB3, MAPK1, VTN, XPO1.
CDKN1B is acted on by [catalysis] ADRM1, CCNH, CDK7, FLT3, FLT3LG, MNAT1, PSMA1, PSMA2, PSMA3, PSMA4, PSMA5, PSMA6, PSMA7, PSMB1, PSMB2, PSMB3, PSMB4, PSMB5, PSMB6, PSMB7, PSMC1, PSMC2, PSMC3, PSMC4, PSMC5, PSMC6, PSMD1, PSMD11, PSMD12, PSMD13, PSMD14, PSMD2, PSMD3, PSMD6, PSMD7, PSMD8, SEM1, UHMK1.
CDKN1B is acted on by [expression control] CEBPA, ETS1.
CDKN1B is functionally linked, without direction, to [catalysis, inhibition, shared input] RB1.
CDKN1B is functionally linked, without direction, to [catalysis, inhibition] TFDP1, TFDP2.
CDKN1B is functionally linked, without direction, to [same complex, same reaction, shared input] CIT.
CDKN1B is functionally linked, without direction, to [same complex, same reaction] CCNE1, CCNE2.
CDKN1B is functionally linked, without direction, to [same complex, shared input] CKS1B, CUL1, KPNA1, PTK6, SFN, SKP1, SKP2, YWHAB, YWHAE, YWHAG, YWHAH, YWHAQ, YWHAZ.
CDKN1B is functionally linked, without direction, to [same reaction] IFNG, IRF1.
CDKN1B is inhibited by (-) [inhibition, same complex, shared input] CDK4.
CDKN1B is inhibited by (-) [inhibition] CCND2, CCND3.